Curated chemical-gene interactions, Comparative Toxicogenomics Database (part 4 of 31)
Organism: Homo sapiens

- [INS protein co-treated with Dexamethasone co-treated with 1-Methyl-3-isobutylxanthine co-treated with the compound co-treated with bisphenol A] results in increased expression of BBS7 mRNA (PMID 28628672)
- [INS protein co-treated with Dexamethasone co-treated with 1-Methyl-3-isobutylxanthine co-treated with the compound co-treated with bisphenol F] results in increased expression of BBS7 mRNA (PMID 28628672)
- [INS protein co-treated with Dexamethasone co-treated with 1-Methyl-3-isobutylxanthine co-treated with the compound co-treated with bisphenol F] results in increased expression of BCAP31 mRNA (PMID 28628672)
- [INS protein co-treated with Dexamethasone co-treated with 1-Methyl-3-isobutylxanthine co-treated with the compound co-treated with bisphenol A] results in increased expression of BCAS3 mRNA (PMID 28628672)
- [INS protein co-treated with Dexamethasone co-treated with 1-Methyl-3-isobutylxanthine co-treated with the compound co-treated with bisphenol F] results in increased expression of BCAS3 mRNA (PMID 28628672)
- [INS protein co-treated with Dexamethasone co-treated with 1-Methyl-3-isobutylxanthine co-treated with the compound co-treated with bisphenol A] results in decreased expression of BCAS4 mRNA (PMID 28628672)
- [INS protein co-treated with Dexamethasone co-treated with 1-Methyl-3-isobutylxanthine co-treated with the compound co-treated with bisphenol F] results in decreased expression of BCAS4 mRNA (PMID 28628672)
- [INS protein co-treated with Dexamethasone co-treated with 1-Methyl-3-isobutylxanthine co-treated with the compound co-treated with bisphenol A] results in increased expression of BCDIN3D mRNA (PMID 28628672)
- [INS protein co-treated with Dexamethasone co-treated with 1-Methyl-3-isobutylxanthine co-treated with the compound co-treated with bisphenol S] results in increased expression of BCDIN3D mRNA (PMID 28628672)
- [INS protein co-treated with Dexamethasone co-treated with 1-Methyl-3-isobutylxanthine co-treated with the compound co-treated with bisphenol A] results in increased expression of BCHE mRNA (PMID 28628672)
- [the compound co-treated with juglone] results in decreased expression of BCL2 mRNA (PMID 31916655)
- [INS protein co-treated with Dexamethasone co-treated with 1-Methyl-3-isobutylxanthine co-treated with the compound co-treated with bisphenol S] results in increased expression of BCL2 mRNA (PMID 28628672)
- [INS protein co-treated with Dexamethasone co-treated with 1-Methyl-3-isobutylxanthine co-treated with the compound co-treated with bisphenol A] results in increased expression of BCL2L11 mRNA (PMID 28628672)
- [INS protein co-treated with Dexamethasone co-treated with 1-Methyl-3-isobutylxanthine co-treated with the compound co-treated with bisphenol A] results in increased expression of BCL2L13 mRNA (PMID 28628672)
- [INS protein co-treated with Dexamethasone co-treated with 1-Methyl-3-isobutylxanthine co-treated with the compound co-treated with bisphenol F] results in increased expression of BCL2L13 mRNA (PMID 28628672)
- [INS protein co-treated with Dexamethasone co-treated with 1-Methyl-3-isobutylxanthine co-treated with the compound co-treated with bisphenol A] results in increased expression of BCL2L2 mRNA (PMID 28628672)
- [INS protein co-treated with Dexamethasone co-treated with 1-Methyl-3-isobutylxanthine co-treated with the compound co-treated with bisphenol F] results in increased expression of BCL7A mRNA (PMID 28628672)
- [INS protein co-treated with Dexamethasone co-treated with 1-Methyl-3-isobutylxanthine co-treated with the compound co-treated with bisphenol A] results in increased expression of BCL7B mRNA (PMID 28628672)
- [INS protein co-treated with Dexamethasone co-treated with 1-Methyl-3-isobutylxanthine co-treated with the compound co-treated with bisphenol F] results in increased expression of BCL7B mRNA (PMID 28628672)
- [INS protein co-treated with Dexamethasone co-treated with 1-Methyl-3-isobutylxanthine co-treated with the compound co-treated with bisphenol A] results in decreased expression of BCLAF1 mRNA (PMID 28628672)
- [INS protein co-treated with Dexamethasone co-treated with 1-Methyl-3-isobutylxanthine co-treated with the compound co-treated with bisphenol S] results in decreased expression of BCLAF1 mRNA (PMID 28628672)
- [INS protein co-treated with Dexamethasone co-treated with 1-Methyl-3-isobutylxanthine co-treated with the compound co-treated with bisphenol A] results in increased expression of BDH2 mRNA (PMID 28628672)
- [INS protein co-treated with Dexamethasone co-treated with 1-Methyl-3-isobutylxanthine co-treated with the compound co-treated with bisphenol A] results in decreased expression of BDKRB1 mRNA (PMID 28628672)
- [INS protein co-treated with Dexamethasone co-treated with 1-Methyl-3-isobutylxanthine co-treated with the compound co-treated with bisphenol S] results in decreased expression of BDKRB1 mRNA (PMID 28628672)
- [INS protein co-treated with Dexamethasone co-treated with 1-Methyl-3-isobutylxanthine co-treated with the compound] results in decreased expression of BDKRB1 mRNA (PMID 28628672)
- [INS protein co-treated with Dexamethasone co-treated with 1-Methyl-3-isobutylxanthine co-treated with the compound co-treated with bisphenol A] results in increased expression of BEST1 mRNA (PMID 28628672)
- [INS protein co-treated with Dexamethasone co-treated with 1-Methyl-3-isobutylxanthine co-treated with the compound co-treated with bisphenol S] results in increased expression of BEST1 mRNA (PMID 28628672)
- [INS protein co-treated with Dexamethasone co-treated with 1-Methyl-3-isobutylxanthine co-treated with the compound co-treated with bisphenol F] results in increased expression of BEST2 mRNA (PMID 28628672)
- [INS protein co-treated with Dexamethasone co-treated with 1-Methyl-3-isobutylxanthine co-treated with the compound co-treated with bisphenol A] results in decreased expression of BEX1 mRNA (PMID 28628672)
- [INS protein co-treated with Dexamethasone co-treated with 1-Methyl-3-isobutylxanthine co-treated with the compound co-treated with bisphenol F] results in decreased expression of BEX1 mRNA (PMID 28628672)
- [INS protein co-treated with Dexamethasone co-treated with 1-Methyl-3-isobutylxanthine co-treated with the compound co-treated with bisphenol S] results in decreased expression of BEX1 mRNA (PMID 28628672)
- [INS protein co-treated with Dexamethasone co-treated with 1-Methyl-3-isobutylxanthine co-treated with the compound] results in decreased expression of BEX1 mRNA (PMID 28628672)
- [INS protein co-treated with Dexamethasone co-treated with 1-Methyl-3-isobutylxanthine co-treated with the compound co-treated with bisphenol A] results in decreased expression of BHLHE40 mRNA (PMID 28628672)
- [INS protein co-treated with Dexamethasone co-treated with 1-Methyl-3-isobutylxanthine co-treated with the compound co-treated with bisphenol S] results in increased expression of BHLHE40 mRNA (PMID 28628672)
- [INS protein co-treated with Dexamethasone co-treated with 1-Methyl-3-isobutylxanthine co-treated with the compound co-treated with bisphenol S] results in decreased expression of BHMT2 mRNA (PMID 28628672)
- [INS protein co-treated with Dexamethasone co-treated with 1-Methyl-3-isobutylxanthine co-treated with the compound co-treated with bisphenol F] results in increased expression of BICRAL mRNA (PMID 28628672)
- [the compound results in increased cleavage of BID protein] which results in increased susceptibility to Doxorubicin (PMID 15812552)
- [INS protein co-treated with Dexamethasone co-treated with 1-Methyl-3-isobutylxanthine co-treated with the compound co-treated with bisphenol F] results in increased expression of BIRC2 mRNA (PMID 28628672)
- the compound inhibits the reaction [LTA protein results in increased expression of BIRC3 protein] (PMID 17873517)
- [INS protein co-treated with Dexamethasone co-treated with 1-Methyl-3-isobutylxanthine co-treated with the compound co-treated with bisphenol A] results in decreased expression of BIRC5 mRNA (PMID 28628672)
- [INS protein co-treated with Dexamethasone co-treated with 1-Methyl-3-isobutylxanthine co-treated with the compound co-treated with bisphenol S] results in decreased expression of BIRC5 mRNA (PMID 28628672)
- [INS protein co-treated with Dexamethasone co-treated with 1-Methyl-3-isobutylxanthine co-treated with the compound co-treated with bisphenol S] results in decreased expression of BIVM mRNA (PMID 28628672)
- [INS protein co-treated with Dexamethasone co-treated with 1-Methyl-3-isobutylxanthine co-treated with the compound co-treated with bisphenol A] results in increased expression of BKGD mRNA (PMID 28628672)
- [INS protein co-treated with Dexamethasone co-treated with 1-Methyl-3-isobutylxanthine co-treated with the compound co-treated with bisphenol F] results in increased expression of BKGD mRNA (PMID 28628672)
- [INS protein co-treated with Dexamethasone co-treated with 1-Methyl-3-isobutylxanthine co-treated with the compound co-treated with bisphenol A] results in increased expression of BMAL1 mRNA (PMID 28628672)
- [INS protein co-treated with Dexamethasone co-treated with 1-Methyl-3-isobutylxanthine co-treated with the compound co-treated with bisphenol A] results in decreased expression of BMI1 mRNA (PMID 28628672)
- [INS protein co-treated with Dexamethasone co-treated with 1-Methyl-3-isobutylxanthine co-treated with the compound co-treated with bisphenol A] results in increased expression of BMI1 mRNA (PMID 28628672)
- [INS protein co-treated with Dexamethasone co-treated with 1-Methyl-3-isobutylxanthine co-treated with the compound co-treated with bisphenol S] results in decreased expression of BMI1 mRNA (PMID 28628672)
- [INS protein co-treated with Dexamethasone co-treated with 1-Methyl-3-isobutylxanthine co-treated with the compound co-treated with bisphenol F] results in decreased expression of BMP2K mRNA (PMID 28628672)
- [INS protein co-treated with Dexamethasone co-treated with 1-Methyl-3-isobutylxanthine co-treated with the compound co-treated with bisphenol A] results in decreased expression of BMP6 mRNA (PMID 28628672)
- [INS protein co-treated with Dexamethasone co-treated with 1-Methyl-3-isobutylxanthine co-treated with the compound co-treated with bisphenol F] results in decreased expression of BMP6 mRNA (PMID 28628672)
- [INS protein co-treated with Dexamethasone co-treated with 1-Methyl-3-isobutylxanthine co-treated with the compound co-treated with bisphenol S] results in decreased expression of BMP6 mRNA (PMID 28628672)
- [INS protein co-treated with Dexamethasone co-treated with 1-Methyl-3-isobutylxanthine co-treated with the compound co-treated with bisphenol A] results in increased expression of BMPR1A mRNA (PMID 28628672)
- [INS protein co-treated with Dexamethasone co-treated with 1-Methyl-3-isobutylxanthine co-treated with the compound co-treated with bisphenol A] results in decreased expression of BMS1 mRNA (PMID 28628672)
- [INS protein co-treated with Dexamethasone co-treated with 1-Methyl-3-isobutylxanthine co-treated with the compound co-treated with bisphenol S] results in decreased expression of BMS1 mRNA (PMID 28628672)
- [INS protein co-treated with Dexamethasone co-treated with 1-Methyl-3-isobutylxanthine co-treated with the compound co-treated with bisphenol F] results in increased expression of BNC1 mRNA (PMID 28628672)
- [INS protein co-treated with Dexamethasone co-treated with 1-Methyl-3-isobutylxanthine co-treated with the compound co-treated with bisphenol A] results in increased expression of BNC2 mRNA (PMID 28628672)
- [INS protein co-treated with Dexamethasone co-treated with 1-Methyl-3-isobutylxanthine co-treated with the compound co-treated with bisphenol S] results in decreased expression of BNC2 mRNA (PMID 28628672)
- [INS protein co-treated with Dexamethasone co-treated with 1-Methyl-3-isobutylxanthine co-treated with the compound co-treated with bisphenol S] results in decreased expression of BOD1L1 mRNA (PMID 28628672)
- [INS protein co-treated with Dexamethasone co-treated with 1-Methyl-3-isobutylxanthine co-treated with the compound co-treated with bisphenol F] results in increased expression of BORCS5 mRNA (PMID 28628672)
- [INS protein co-treated with Dexamethasone co-treated with 1-Methyl-3-isobutylxanthine co-treated with the compound co-treated with bisphenol S] results in increased expression of BORCS5 mRNA (PMID 28628672)
- [INS protein co-treated with Dexamethasone co-treated with 1-Methyl-3-isobutylxanthine co-treated with the compound co-treated with bisphenol A] results in increased expression of BORCS6 mRNA (PMID 28628672)
- [INS protein co-treated with Dexamethasone co-treated with 1-Methyl-3-isobutylxanthine co-treated with the compound co-treated with bisphenol A] results in increased expression of BPNT2 mRNA (PMID 28628672)
- [INS protein co-treated with Dexamethasone co-treated with 1-Methyl-3-isobutylxanthine co-treated with the compound co-treated with bisphenol F] results in increased expression of BPNT2 mRNA (PMID 28628672)
- [INS protein co-treated with Dexamethasone co-treated with 1-Methyl-3-isobutylxanthine co-treated with the compound co-treated with bisphenol S] results in increased expression of BPNT2 mRNA (PMID 28628672)
- [INS protein co-treated with Dexamethasone co-treated with 1-Methyl-3-isobutylxanthine co-treated with the compound co-treated with bisphenol F] results in decreased expression of BRD10 mRNA (PMID 28628672)
- [INS protein co-treated with Dexamethasone co-treated with 1-Methyl-3-isobutylxanthine co-treated with the compound co-treated with bisphenol S] results in decreased expression of BRD3 mRNA (PMID 28628672)
- [INS protein co-treated with Dexamethasone co-treated with 1-Methyl-3-isobutylxanthine co-treated with the compound co-treated with bisphenol A] results in increased expression of BRD7 mRNA (PMID 28628672)
- [INS protein co-treated with Dexamethasone co-treated with 1-Methyl-3-isobutylxanthine co-treated with the compound co-treated with bisphenol F] results in decreased expression of BRD9 mRNA (PMID 28628672)
- [INS protein co-treated with Dexamethasone co-treated with 1-Methyl-3-isobutylxanthine co-treated with the compound co-treated with bisphenol A] results in increased expression of BRIX1 mRNA (PMID 28628672)
- [INS protein co-treated with Dexamethasone co-treated with 1-Methyl-3-isobutylxanthine co-treated with the compound co-treated with bisphenol A] results in increased expression of BROX mRNA (PMID 28628672)
- [INS protein co-treated with Dexamethasone co-treated with 1-Methyl-3-isobutylxanthine co-treated with the compound co-treated with bisphenol F] results in increased expression of BROX mRNA (PMID 28628672)
- [INS protein co-treated with Dexamethasone co-treated with 1-Methyl-3-isobutylxanthine co-treated with the compound co-treated with bisphenol S] results in increased expression of BROX mRNA (PMID 28628672)
- [INS protein co-treated with Dexamethasone co-treated with 1-Methyl-3-isobutylxanthine co-treated with the compound co-treated with bisphenol F] results in decreased expression of BST1 mRNA (PMID 28628672)
- [INS protein co-treated with Dexamethasone co-treated with 1-Methyl-3-isobutylxanthine co-treated with the compound co-treated with bisphenol F] results in decreased expression of BTAF1 mRNA (PMID 28628672)
- [INS protein co-treated with Dexamethasone co-treated with 1-Methyl-3-isobutylxanthine co-treated with the compound co-treated with bisphenol S] results in decreased expression of BTAF1 mRNA (PMID 28628672)
- [INS protein co-treated with Dexamethasone co-treated with 1-Methyl-3-isobutylxanthine co-treated with the compound co-treated with bisphenol S] results in decreased expression of BTBD6 mRNA (PMID 28628672)
- [INS protein co-treated with Dexamethasone co-treated with 1-Methyl-3-isobutylxanthine co-treated with the compound co-treated with bisphenol S] results in decreased expression of BTBD7 mRNA (PMID 28628672)
- [INS protein co-treated with Dexamethasone co-treated with 1-Methyl-3-isobutylxanthine co-treated with the compound co-treated with bisphenol A] results in increased expression of BTD mRNA (PMID 28628672)
- [INS protein co-treated with Dexamethasone co-treated with 1-Methyl-3-isobutylxanthine co-treated with the compound co-treated with bisphenol S] results in increased expression of BTD mRNA (PMID 28628672)
- [INS protein co-treated with Dexamethasone co-treated with 1-Methyl-3-isobutylxanthine co-treated with the compound co-treated with bisphenol A] results in increased expression of BTG1 mRNA (PMID 28628672)
- [INS protein co-treated with Dexamethasone co-treated with 1-Methyl-3-isobutylxanthine co-treated with the compound co-treated with bisphenol F] results in increased expression of BTG2 mRNA (PMID 28628672)
- [INS protein co-treated with Dexamethasone co-treated with 1-Methyl-3-isobutylxanthine co-treated with the compound co-treated with bisphenol S] results in increased expression of BTN3A1 mRNA (PMID 28628672)
- [INS protein co-treated with Dexamethasone co-treated with 1-Methyl-3-isobutylxanthine co-treated with the compound co-treated with bisphenol S] results in decreased expression of BTNL2 mRNA (PMID 28628672)
- [INS protein co-treated with Dexamethasone co-treated with 1-Methyl-3-isobutylxanthine co-treated with the compound co-treated with bisphenol S] results in decreased expression of BTRC mRNA (PMID 28628672)
- [INS protein co-treated with Dexamethasone co-treated with 1-Methyl-3-isobutylxanthine co-treated with the compound co-treated with bisphenol A] results in decreased expression of BUB3 mRNA (PMID 28628672)
- [INS protein co-treated with Dexamethasone co-treated with 1-Methyl-3-isobutylxanthine co-treated with the compound co-treated with bisphenol F] results in increased expression of C11ORF71 mRNA (PMID 28628672)
- [INS protein co-treated with Dexamethasone co-treated with 1-Methyl-3-isobutylxanthine co-treated with the compound co-treated with bisphenol A] results in increased expression of C14ORF93 mRNA (PMID 28628672)
- [INS protein co-treated with Dexamethasone co-treated with 1-Methyl-3-isobutylxanthine co-treated with the compound co-treated with bisphenol F] results in decreased expression of C15ORF39 mRNA (PMID 28628672)
- [INS protein co-treated with Dexamethasone co-treated with 1-Methyl-3-isobutylxanthine co-treated with the compound co-treated with bisphenol S] results in decreased expression of C15ORF39 mRNA (PMID 28628672)
- [INS protein co-treated with Dexamethasone co-treated with 1-Methyl-3-isobutylxanthine co-treated with the compound co-treated with bisphenol S] results in decreased expression of C19ORF18 mRNA (PMID 28628672)
- [INS protein co-treated with Dexamethasone co-treated with 1-Methyl-3-isobutylxanthine co-treated with the compound co-treated with bisphenol A] results in increased expression of C1GALT1C1 mRNA (PMID 28628672)
- [INS protein co-treated with Dexamethasone co-treated with 1-Methyl-3-isobutylxanthine co-treated with the compound co-treated with bisphenol F] results in increased expression of C1ORF159 mRNA (PMID 28628672)
- [INS protein co-treated with Dexamethasone co-treated with 1-Methyl-3-isobutylxanthine co-treated with the compound co-treated with bisphenol A] results in increased expression of C1ORF167 mRNA (PMID 28628672)
- [INS protein co-treated with Dexamethasone co-treated with 1-Methyl-3-isobutylxanthine co-treated with the compound co-treated with bisphenol A] results in increased expression of C1ORF21 mRNA (PMID 28628672)
- [INS protein co-treated with Dexamethasone co-treated with 1-Methyl-3-isobutylxanthine co-treated with the compound co-treated with bisphenol A] results in increased expression of C1ORF54 mRNA (PMID 28628672)
- [INS protein co-treated with Dexamethasone co-treated with 1-Methyl-3-isobutylxanthine co-treated with the compound co-treated with bisphenol F] results in increased expression of C1ORF54 mRNA (PMID 28628672)
- [INS protein co-treated with Dexamethasone co-treated with 1-Methyl-3-isobutylxanthine co-treated with the compound co-treated with bisphenol A] results in increased expression of C1QTNF1 mRNA (PMID 28628672)
- [INS protein co-treated with Dexamethasone co-treated with 1-Methyl-3-isobutylxanthine co-treated with the compound co-treated with bisphenol F] results in increased expression of C1QTNF1 mRNA (PMID 28628672)
- [INS protein co-treated with Dexamethasone co-treated with 1-Methyl-3-isobutylxanthine co-treated with the compound co-treated with bisphenol F] results in increased expression of C1QTNF5 mRNA (PMID 28628672)
- [INS protein co-treated with Dexamethasone co-treated with 1-Methyl-3-isobutylxanthine co-treated with the compound co-treated with bisphenol A] results in increased expression of C1QTNF6 mRNA (PMID 28628672)
- [INS protein co-treated with Dexamethasone co-treated with 1-Methyl-3-isobutylxanthine co-treated with the compound co-treated with bisphenol A] results in increased expression of C1R mRNA (PMID 28628672)
- [INS protein co-treated with Dexamethasone co-treated with 1-Methyl-3-isobutylxanthine co-treated with the compound co-treated with bisphenol F] results in increased expression of C1R mRNA (PMID 28628672)
- [INS protein co-treated with Dexamethasone co-treated with 1-Methyl-3-isobutylxanthine co-treated with the compound co-treated with bisphenol A] results in increased expression of C1S mRNA (PMID 28628672)
- [INS protein co-treated with Dexamethasone co-treated with 1-Methyl-3-isobutylxanthine co-treated with the compound co-treated with bisphenol F] results in increased expression of C1S mRNA (PMID 28628672)
- [INS protein co-treated with Dexamethasone co-treated with 1-Methyl-3-isobutylxanthine co-treated with the compound co-treated with bisphenol A] results in increased expression of C22ORF39 mRNA (PMID 28628672)
- [INS protein co-treated with Dexamethasone co-treated with 1-Methyl-3-isobutylxanthine co-treated with the compound co-treated with bisphenol F] results in decreased expression of C2CD2 mRNA (PMID 28628672)
- [INS protein co-treated with Dexamethasone co-treated with 1-Methyl-3-isobutylxanthine co-treated with the compound co-treated with bisphenol A] results in increased expression of C2ORF68 mRNA (PMID 28628672)
- [INS protein co-treated with Dexamethasone co-treated with 1-Methyl-3-isobutylxanthine co-treated with the compound co-treated with bisphenol S] results in increased expression of C2ORF76 mRNA (PMID 28628672)
- [INS protein co-treated with Dexamethasone co-treated with 1-Methyl-3-isobutylxanthine co-treated with the compound co-treated with bisphenol S] results in increased expression of C3ORF38 mRNA (PMID 28628672)
- [INS protein co-treated with Dexamethasone co-treated with 1-Methyl-3-isobutylxanthine co-treated with the compound co-treated with bisphenol A] results in increased expression of C5 mRNA (PMID 28628672)
- [INS protein co-treated with Dexamethasone co-treated with 1-Methyl-3-isobutylxanthine co-treated with the compound co-treated with bisphenol F] results in increased expression of C5ORF15 mRNA (PMID 28628672)
- [INS protein co-treated with Dexamethasone co-treated with 1-Methyl-3-isobutylxanthine co-treated with the compound co-treated with bisphenol A] results in decreased expression of C6 mRNA (PMID 28628672)
- [INS protein co-treated with Dexamethasone co-treated with 1-Methyl-3-isobutylxanthine co-treated with the compound co-treated with bisphenol F] results in decreased expression of C6 mRNA (PMID 28628672)
- [INS protein co-treated with Dexamethasone co-treated with 1-Methyl-3-isobutylxanthine co-treated with the compound] results in increased expression of C6 mRNA (PMID 28628672)
- [INS protein co-treated with Dexamethasone co-treated with 1-Methyl-3-isobutylxanthine co-treated with the compound] results in decreased expression of C6ORF132 mRNA (PMID 28628672)
- [INS protein co-treated with Dexamethasone co-treated with 1-Methyl-3-isobutylxanthine co-treated with the compound co-treated with bisphenol A] results in increased expression of C6ORF136 mRNA (PMID 28628672)
- [INS protein co-treated with Dexamethasone co-treated with 1-Methyl-3-isobutylxanthine co-treated with the compound co-treated with bisphenol F] results in increased expression of C6ORF47 mRNA (PMID 28628672)
- [INS protein co-treated with Dexamethasone co-treated with 1-Methyl-3-isobutylxanthine co-treated with the compound co-treated with bisphenol A] results in increased expression of C6ORF89 mRNA (PMID 28628672)
- [INS protein co-treated with Dexamethasone co-treated with 1-Methyl-3-isobutylxanthine co-treated with the compound co-treated with bisphenol A] results in increased expression of C8ORF34 mRNA (PMID 28628672)
- [INS protein co-treated with Dexamethasone co-treated with 1-Methyl-3-isobutylxanthine co-treated with the compound co-treated with bisphenol S] results in decreased expression of C8ORF44 mRNA (PMID 28628672)
- [INS protein co-treated with Dexamethasone co-treated with 1-Methyl-3-isobutylxanthine co-treated with the compound co-treated with bisphenol S] results in decreased expression of C9ORF50 mRNA (PMID 28628672)
- [INS protein co-treated with Dexamethasone co-treated with 1-Methyl-3-isobutylxanthine co-treated with the compound co-treated with bisphenol A] results in decreased expression of C9ORF85 mRNA (PMID 28628672)
- the compound inhibits the reaction [Acetazolamide results in decreased activity of CA1 protein] (PMID 11430635)
- [INS protein co-treated with Dexamethasone co-treated with 1-Methyl-3-isobutylxanthine co-treated with the compound co-treated with bisphenol A] results in decreased expression of CA12 mRNA (PMID 28628672)
- the compound inhibits the reaction [Acetazolamide results in decreased activity of CA2 protein] (PMID 11430635)
- [INS protein co-treated with Dexamethasone co-treated with 1-Methyl-3-isobutylxanthine co-treated with the compound co-treated with bisphenol A] results in decreased expression of CA2 mRNA (PMID 28628672)
- [INS protein co-treated with Dexamethasone co-treated with 1-Methyl-3-isobutylxanthine co-treated with the compound co-treated with bisphenol F] results in decreased expression of CA2 mRNA (PMID 28628672)
- [INS protein co-treated with Dexamethasone co-treated with 1-Methyl-3-isobutylxanthine co-treated with the compound co-treated with bisphenol S] results in decreased expression of CA2 mRNA (PMID 28628672)
- [INS protein co-treated with Dexamethasone co-treated with 1-Methyl-3-isobutylxanthine co-treated with the compound co-treated with bisphenol A] results in decreased expression of CABLES1 mRNA (PMID 28628672)
- [INS protein co-treated with Dexamethasone co-treated with 1-Methyl-3-isobutylxanthine co-treated with the compound co-treated with bisphenol F] results in decreased expression of CABP4 mRNA (PMID 28628672)
- [INS protein co-treated with Dexamethasone co-treated with 1-Methyl-3-isobutylxanthine co-treated with the compound co-treated with bisphenol A] results in increased expression of CACNA2D4 mRNA (PMID 28628672)
- [INS protein co-treated with Dexamethasone co-treated with 1-Methyl-3-isobutylxanthine co-treated with the compound co-treated with bisphenol F] results in decreased expression of CACNB3 mRNA (PMID 28628672)
- [INS protein co-treated with Dexamethasone co-treated with 1-Methyl-3-isobutylxanthine co-treated with the compound co-treated with bisphenol F] results in decreased expression of CAD mRNA (PMID 28628672)
- [INS protein co-treated with Dexamethasone co-treated with 1-Methyl-3-isobutylxanthine co-treated with the compound co-treated with bisphenol A] results in decreased expression of CALB2 mRNA (PMID 28628672)
- [INS protein co-treated with Dexamethasone co-treated with 1-Methyl-3-isobutylxanthine co-treated with the compound co-treated with bisphenol F] results in decreased expression of CALB2 mRNA (PMID 28628672)
- [INS protein co-treated with Dexamethasone co-treated with 1-Methyl-3-isobutylxanthine co-treated with the compound co-treated with bisphenol A] results in increased expression of CALHM5 mRNA (PMID 28628672)
- [INS protein co-treated with Dexamethasone co-treated with 1-Methyl-3-isobutylxanthine co-treated with the compound co-treated with bisphenol A] results in decreased expression of CALML4 mRNA (PMID 28628672)
- [INS protein co-treated with Dexamethasone co-treated with 1-Methyl-3-isobutylxanthine co-treated with the compound co-treated with bisphenol F] results in decreased expression of CALML4 mRNA (PMID 28628672)
- [INS protein co-treated with Dexamethasone co-treated with 1-Methyl-3-isobutylxanthine co-treated with the compound co-treated with bisphenol A] results in decreased expression of CAMK2D mRNA (PMID 28628672)
- [INS protein co-treated with Dexamethasone co-treated with 1-Methyl-3-isobutylxanthine co-treated with the compound co-treated with bisphenol F] results in increased expression of CAMSAP1 mRNA (PMID 28628672)
- [INS protein co-treated with Dexamethasone co-treated with 1-Methyl-3-isobutylxanthine co-treated with the compound co-treated with bisphenol F] results in increased expression of CAMSAP2 mRNA (PMID 28628672)
- [INS protein co-treated with Dexamethasone co-treated with 1-Methyl-3-isobutylxanthine co-treated with the compound co-treated with bisphenol A] results in increased expression of CANT1 mRNA (PMID 28628672)
- [INS protein co-treated with Dexamethasone co-treated with 1-Methyl-3-isobutylxanthine co-treated with the compound co-treated with bisphenol F] results in decreased expression of CAP1P1 mRNA (PMID 28628672)
- [INS protein co-treated with Dexamethasone co-treated with 1-Methyl-3-isobutylxanthine co-treated with the compound co-treated with bisphenol F] affects the expression of CAPN1 mRNA (PMID 28628672)
- [INS protein co-treated with Dexamethasone co-treated with 1-Methyl-3-isobutylxanthine co-treated with the compound co-treated with bisphenol A] results in decreased expression of CAPN2 mRNA (PMID 28628672)

Compound: Indomethacin (MeSH D007213)
